Plcb4 (MGI:MGI:107464)
GO-CAM causal activity model. Organism: Mus musculus.

Annotated activities:
- Plcb4 has protein binding; input Homer1 [physical interaction: PMID 15579147]
- Plcb4 has protein binding; input Itpr1 [physical interaction: PMID 15579147]
Other statements:
- Plcb4 (located in dendrite) [direct assay: PMID 15579147]
- Plcb4 (located in nucleus) [direct assay: PMID 15579147]
- Plcb4 (located in postsynaptic density (part of cerebellum)) [direct assay: PMID 15579147]
- Plcb4 (located in smooth endoplasmic reticulum) [direct assay: PMID 15579147]